PPZ2 (SGD:S000002844)
GO-CAM causal activity model. Organism: Saccharomyces cerevisiae S288C.

Annotated activities:
- PPZ2 acts in intracellular sodium ion homeostasis [mutant phenotype: PMID 7768897]
- PPZ2 has protein serine/threonine phosphatase activity [sequence similarity: PMID 8395014]
Other statements:
- PPZ2 has no recorded location [no data found: GO_REF:0000015]